dethiobiotin synthase (ATP-dependent dethiobiotin synthetase BioD, bioD, UniProt A6UYW4)

Organism: Pseudomonas paraeruginosa PA7
EC: 6.3.3.3

Function:
Catalyzes a mechanistically unusual reaction, the ATP-dependent insertion of CO2 between the N7 and N8 nitrogen atoms of 7,8-diaminopelargonic acid (DAPA) to form an ureido ring.

Reactions catalysed:
7,8-Diaminononanoate + Adenosine triphosphate + Carbon dioxide => Dethiobiotin + Adenosine diphosphate + Phosphate